Signaling pathway and GO analyses were performed to identify the biological functions of the subsets of differentially expressed genes after BP5 treatment
The immunomodulatory peptide bursopentin (BP5) enhances proliferation and induces sIgM expression in DT40 cells. Xiang-Bo Ji, et al. Afr Health Sci. 2018 Dec;18(4):1292-1302. PMC6354878, SF4

Signaling pathway and GO analyses were performed to identify the biological functions of the subsets of differentially expressed genes after BP5 treatment. Enriched genes associated with signaling pathways were identified according to the Kyoto Encyclopedia of Genes and Genomes database. Eight signaling pathways were affected by BP5 treatment, including the Toll-like receptor (TLR) signaling pathway, mitogen-activated protein kinase (MAPK) signaling pathway, ubiquitin-mediated proteolysis, and Wnt signaling pathway (Table 1 and , more information is shown in –). Most of these signaling pathways are involved in pre-B lymphocyte development and humoral immunity.

Candidate Homo sapiens genes, from OCR of the figure and alias matching: PLCB1, PLCE1, PLCB2, SMAD6, PLCD3, PLCZ1, PPARA, PPARD, PLCD4, PPIA, S100A6, TRAPPC2, PPARG, SMAD3, SMAD4, SMAD5, PLCG2, NFATC4, OBP2A, PRKAR1B, PRKAR2A, PRKAR2B, PRKACA, PRKACG, PRKAR1A, SMAD1, SMAD2, NFAT5, NFATC1, NFATC3, PRKCA, PRKCB, PRKCD, PRKCE, PRKCG, PRKCH, MAPK11, MAPK9, MAPK10, PLCB3, PRKCQ, PRKCZ, PRKD3, CAT, CHKA, MAPK14, MAPK1, MAPK3, MAPK8, MAPK12, NFATC2, PLCD1, MAPK13, APC, DDX53, PLCB4, PLCG1, SMAD9, PRKCI, SMAD7, PRKACB
